MNXR197496: reaction in the MetaNetX namespace

Reaction: epoxyfarnesyl-5,7-dihydroxy-4,6-dimethylphthalide (MNXM1368233) + H(+) (MNXM1) = preandiloid A (MNXM1368237)
Mass and charge balanced.
Compounds:
- epoxyfarnesyl-5,7-dihydroxy-4,6-dimethylphthalide (MNXM1368233; seedM:cpd33431), C25H33O5, charge -1, SMILES CC1=C([O-])[C@](C)(C/C=C(\C)CC/C=C(\C)CC[C@@H]2OC2(C)C)C2=C(C(=O)OC2)C1=O
- H(+) (MNXM1; mnx:PROTON), H, charge 1, SMILES [H+]
- preandiloid A (MNXM1368237; seedM:cpd32749), C25H34O5, charge 0, SMILES CC1=C2O[C@@]3(C)CC[C@H]4C(C)(C)[C@@H](O)CC[C@]4(C)[C@@H]3C[C@]2(C)C2=COC(=O)C2=C1O

The same reaction in each source database:
- ModelSEED rxn44081: H+ + epoxyfarnesyl-5,7-dihydroxy-4,6-dimethylphthalide = preandiloid A
